MNXR189287: Very-Long-Chain (3R)-3-Hydroxyacyl Coenzyme A Dehydratase

Reaction: (2E)-hexacosenoyl-CoA (MNXM1103853) + H2O (WATER) = (3R)-hydroxyhexacosanoyl-CoA (MNXM1105926)
Mass and charge balanced.
Compounds:
- (2E)-hexacosenoyl-CoA (MNXM1103853; chebi:74281), C47H80N7O17P3S, charge -4, SMILES CCCCCCCCCCCCCCCCCCCCCCC/C=C/C(=O)SCCNC(=O)CCNC(=O)[C@H](O)C(C)(C)COP(=O)([O-])OP(=O)([O-])OC[C@H]1O[C@@H](N2C=NC3=C2N=CN=C3N)[C@H](O)[C@@H]1OP(=O)([O-])[O-]
- H2O (WATER; mnx:WATER), H2O, charge 0, SMILES [H]O[H]
- (3R)-hydroxyhexacosanoyl-CoA (MNXM1105926; chebi:76378), C47H82N7O18P3S, charge -4, SMILES CCCCCCCCCCCCCCCCCCCCCCC[C@@H](O)CC(=O)SCCNC(=O)CCNC(=O)[C@H](O)C(C)(C)COP(=O)([O-])OP(=O)([O-])OC[C@H]1O[C@@H](N2C=NC3=C2N=CN=C3N)[C@H](O)[C@@H]1OP(=O)([O-])[O-]
EC numbers: 4.2.1.-; 4.2.1.119 (enoyl-CoA hydratase 2); 4.2.1.134 (very-long-chain (3R)-3-hydroxyacyl-CoA dehydratase)

The same reaction in each source database:
- BiGG HMR_2218 (Very-Long-Chain (3R)-3-Hydroxyacyl Coenzyme A Dehydratase): H2O H2O + (2E)-Hexacosenoyl Coenzyme A = 3-Hydroxyhexacosanoyl Coenzyme A
- BiGG HMR_3058 (Enoyl Coenzyme A Hydratase): 3-Hydroxyhexacosanoyl Coenzyme A = H2O H2O + (2E)-Hexacosenoyl Coenzyme A
- MetaCyc RXN-13305: (3R)-3-hydroxycerotoyl-CoA => trans-cerot-2-enoyl-CoA + H2O
- Rhea 39211: (3R)-hydroxyhexacosanoyl-CoA = (2E)-hexacosenoyl-CoA + H2O
- ModelSEED rxn22100 (3-hydroxy-cerotoyl-CoA dehydratase; (3R)-3-hydroxyacyl-CoA hydro-lyase; 2-enoyl-CoA hydratase 2; AtECH2; D-3-hydroxyacyl-CoA hydro-lyase; D-specific 2-trans-enoyl-CoA hydratase; ECH2; MFE-2; MaoC; PhaJAc; RXN-13305.c; enoyl-CoA hydratase 2): (3R)-3-hydroxy-cerotoyl-CoA = H2O + (2E)-cerotenoyl-CoA
- ModelSEED rxn22104 (3-hydroxy-cerotoyl-CoA dehydratase; (3R)-3-hydroxyacyl-CoA hydro-lyase; 2-enoyl-CoA hydratase 2; AtECH2; D-3-hydroxyacyl-CoA hydro-lyase; D-specific 2-trans-enoyl-CoA hydratase; ECH2; MFE-2; MaoC; PhaJAc; RXN-13305.r; enoyl-CoA hydratase 2): (3R)-3-hydroxy-cerotoyl-CoA = H2O + (2E)-cerotenoyl-CoA
- ModelSEED rxn37291 (AtECH2; (3R)-3-hydroxyacyl-CoA hydro-lyase; 2-enoyl-CoA hydratase 2; 3-hydroxy-cerotoyl-CoA dehydratase; D-3-hydroxyacyl-CoA hydro-lyase; D-specific 2-trans-enoyl-CoA hydratase; ECH2; MFE-2; MaoC; PhaJAc; RXN-7699.x.metaexp.CPD-14278_CPD-14283; enoyl-CoA hydratase 2): (3R)-3-hydroxy-cerotoyl-CoA = H2O + (2E)-cerotenoyl-CoA
- VMH HMR_2218: 3-Hydroxyhexacosanoyl Coenzyme A => Water + (2E)-Hexacosenoyl Coenzyme A
- VMH HMR_3058: Water + (2E)-Hexacosenoyl Coenzyme A => 3-Hydroxyhexacosanoyl Coenzyme A
